Paper: PMC6592250
Pathway figure: Association between high glycolytic flux and extracellular pH (pHe) gradient formation by carbonic anhydrase, as well as proton pump and exchangers
